NDUFB2: pathway-derived functional interactions
Reactome functional interaction network. Organism: Homo sapiens.

NDUFB2 is acted on by [activation] COQ10A, COQ10B, DMAC1, DMAC2, LYRM2, NDUFAF8, PYURF.
NDUFB2 is functionally linked, without direction, to [same complex, shared input] ACAD9, COA1, ECSIT, MT-ND1, MT-ND2, MT-ND3, MT-ND4, MT-ND5, MT-ND6, NDUFA12, NDUFA9, NDUFAF1, NDUFAF2, NDUFAF3, NDUFAF4, NDUFAF5, NDUFAF6, NDUFAF7, NDUFB6, NDUFS1, NDUFS2, NDUFS3, NDUFS4, NDUFS5, NDUFS6, NDUFS7, NDUFS8, NDUFV1, NDUFV2, NDUFV3, TIMMDC1, TMEM126B, TMEM186.
NDUFB2 is functionally linked, without direction, to [same complex] NDUFA1, NDUFA10, NDUFA11, NDUFA13, NDUFA2, NDUFA3, NDUFA5, NDUFA6, NDUFA7, NDUFA8, NDUFAB1, NDUFB1, NDUFB10, NDUFB11, NDUFB3, NDUFB4, NDUFB5, NDUFB7, NDUFB8, NDUFB9, NDUFC1, NDUFC2.